aloe emodin
Homo sapiens, Comparative Toxicogenomics Database, MeSH C518327

Aloe emodin results in decreased activity of protein:
- CYP1A1, CYP1A2, CYP1B1, SULT1A1, SULT1E1 (PMID 27633141)
- AKR1B10, AKR1C3, CBR1 (PMID 35065925)
- CYP2C19, CYP2C9 (PMID 33438235)

Aloe emodin results in increased expression of protein:
- BAX, CYCS, FAS, FASLG, TNF, TNFRSF1A, TNFRSF1B, TP53 (PMID 19928967)
- DDIT3, HSPA5 (PMID 22210228)

Aloe emodin results in increased expression of mRNA:
- ATF3, DDIT3, HSPA5 (PMID 22210228)

Aloe emodin results in increased activity of protein:
- CASP3, CASP8, CASP9 (PMID 19928967)

Aloe emodin results in increased expression of protein modified form:
- CASP3, CASP8, CASP9 (PMID 19928967)

Aloe emodin results in decreased expression of mRNA:
- BCL2 (PMID 22210228)
- NAT1 (PMID 16314733)

Aloe emodin results in decreased expression of protein:
- BCL2 (PMID 19928967)

Aloe emodin results in increased cleavage of protein:
- CASP3 (PMID 22210228)

Aloe emodin results in increased phosphorylation of protein:
- EIF2S1 (PMID 22210228)

Aloe emodin results in increased splicing of mRNA:
- XBP1 (PMID 22210228)

Interactions in context:
- aloe emodin inhibits the reaction [1-Methyl-3-isobutylxanthine results in decreased expression of ADIPOQ mRNA] (PMID 22645054)
- [Fluorouracil co-treated with aloe emodin] affects the expression of CASP3 (PMID 19928967)
- Fluorouracil promotes the reaction [aloe emodin results in increased expression of CASP3 protein modified form] (PMID 19928967)
- [Fluorouracil co-treated with aloe emodin] affects the expression of CASP8 (PMID 19928967)
- Fluorouracil promotes the reaction [aloe emodin results in increased expression of CASP8 protein modified form] (PMID 19928967)
- [Fluorouracil co-treated with aloe emodin] affects the expression of CASP9 (PMID 19928967)
- Fluorouracil promotes the reaction [aloe emodin results in increased expression of CASP9 protein modified form] (PMID 19928967)
- CYP2B6 protein results in increased chemical synthesis of aloe emodin (PMID 29698620)
- [CYP2B6 protein results in increased metabolism of chrysophanic acid] which results in increased chemical synthesis of aloe emodin (PMID 29698620)
- CYP3A4 protein results in increased chemical synthesis of aloe emodin (PMID 29698620)
- [CYP3A4 protein results in increased metabolism of chrysophanic acid] which results in increased chemical synthesis of aloe emodin (PMID 29698620)
- aloe emodin inhibits the reaction [1-Methyl-3-isobutylxanthine results in increased expression of FABP4 mRNA] (PMID 22645054)
- aloe emodin results in increased expression of and affects the localization of FADD protein (PMID 19928967)
- aloe emodin inhibits the reaction [1-Methyl-3-isobutylxanthine results in increased expression of LPL mRNA] (PMID 22645054)
- aloe emodin results in decreased expression of and results in decreased activity of NAT1 protein (PMID 16314733)
- aloe emodin inhibits the reaction [1-Methyl-3-isobutylxanthine results in increased expression of PPARG mRNA] (PMID 22645054)
- aloe emodin inhibits the reaction [1-Methyl-3-isobutylxanthine results in increased expression of RETN mRNA] (PMID 22645054)
- aloe emodin inhibits the reaction [1-Methyl-3-isobutylxanthine results in increased expression of TNF mRNA] (PMID 22645054)
- aloe emodin results in increased expression of and affects the localization of TRADD protein (PMID 19928967)
- UGT1A9 protein results in increased glucuronidation of aloe emodin (PMID 24854283)

Effects on cell and tissue processes:
- aloe emodin results in decreased melatonin metabolic process, in Microsomes, Liver (PMID 27633141)
- aloe emodin results in decreased melatonin metabolic process, in Liver, Cytosol (PMID 27633141)
- aloe emodin results in decreased melatonin metabolic process, in Hepatocytes, Cells, Cultured (PMID 27633141)
